PRF1: pathway-derived functional interactions
Reactome functional interaction network. Organism: Homo sapiens.

PRF1 acts on [activation] GZMA, GZMB.
PRF1 is acted on by [expression control] STAT1, STAT3, STAT4, STAT5A, STAT5B.